Pathway: hopanoid biosynthesis
Organism: Bacillus subtilis (strain 168)

Class: Secondary metabolite biosynthesis

Member: Sporulenol synthase, gene sqhC (BSU19320), UniProt Q796C3, EC 4.2.1.137
  sporulenol = (R)-tetraprenyl-beta-curcumene + H2O [RHEA:34255] PMID:21627333
  Location: Cell membrane; Peripheral membrane protein
